Pathway figure: Mechanisms Contributing to MAC Pathogenesis
Paper: Medial Arterial Calcification: JACC State-of-the-Art Review. Peter Lanzer, et al. J Am Coll Cardiol. ;78(11):1145-1165. PMC8439554, F1
Candidate Homo sapiens genes, from OCR of the figure and alias matching: DDR1, RUNX2, ENPP1, ABCC6, ALPL, MGP, GLA
Candidate Mus musculus genes, from OCR of the figure and alias matching: Ddr1, Runx2, Enpp1, Abcc6, Alpl, Mgp, soo, Gla

Caption: (1) Extracellular matrix (ECM) cues are detected via DDR1 receptor promoting the activation of osteogenic genes. (2) DNA damage response pathway leads to the accumulation of poly (AMP) ribose (PAR) molecules. PAR are secreted in matrix vesicles (MVs) and act as niduses for calcification. (3) Calcium/phosphate minerals can nucleate in the ECM, but this is inhibited via MGLA. PiT1/2 transporter removes inorganic phosphate (Pi) from the extracellular environment. (4) TNAP converts the endogenous inhibitor of mineral nucleation, pyrophosphate (PPi), into the mineral building block, Pi. (5) PPi and AMP are produced from the activity of ENPP1 in the extracellular ATP metabolic pathway. The substrate for ABCC6 is thought to also be ATP but currently not known. (6) CD73-mediated A2b adenosine receptor signaling functions to suppress MAC via cAMP-mediated repression of FOXO1 gene. With a lack of this signaling FOXO1 upregulates ALPL/TNAP. Created
